S-adenosyl-L-methionine biosynthesis in Streptococcus agalactiae serotype III (strain NEM316)

Class: Amino-acid biosynthesis

Sub-pathway: S-adenosyl-L-methionine from L-methionine
Step 1 of 1: S-adenosylmethionine synthase, gene metK (gbs0849), UniProt Q8E5Y0, EC 2.5.1.6
  L-methionine + ATP + H2O = S-adenosyl-L-methionine + phosphate + diphosphate [RHEA:21080]
  Cofactors: Mg(2+), K(+)
  Location: Cytoplasm
  Evidence for the pathway: by sequence model
